# RTL4
Organism: Homo sapiens
Identifier: Q6ZR62
Protein name: Retrotransposon Gag-like protein 4

Regulation collected from pathway and interaction resources:
1. AR (Androgen receptor) regulates transcription of RTL4 [HTRIdb; PMID 20610535]

Intercellular roles and location: intracellular